MNXR122553: RXN-8931.c

Reaction: diphosphate + (3Z,6E)-alpha-farnesene = (2E,6E)-farnesyl diphosphate
Mass and charge balanced.
Compounds:
- diphosphate (MNXM11; chebi:33019), HO7P2, charge -3, SMILES [H]OP(=O)([O-])OP(=O)([O-])[O-]
- (3Z,6E)-alpha-farnesene (MNXM1368128; chebi:39238), C15H24, charge 0, SMILES C=C/C(C)=C\C/C=C(\C)CCC=C(C)C
- (2E,6E)-farnesyl diphosphate (MNXM1363833; chebi:175763), C15H25O7P2, charge -3, SMILES CC(C)=CCC/C(C)=C/CC/C(C)=C/COP(=O)([O-])OP(=O)([O-])[O-]
EC numbers: 4.2.3

The same reaction in each source database:
- MetaCyc RXN-8931: (2E,6E)-farnesyl diphosphate => (Z,E)-alpha-farnesene + diphosphate
- ModelSEED rxn25240 (RXN-8931.c): Farnesyldiphosphate = PPi + H+ + (Z,E)-alpha-farnesene
